LY2784544
Homo sapiens, Comparative Toxicogenomics Database, MeSH C581039

LY2784544 results in decreased expression of mRNA:
- CCND1, MMP2, MYC (PMID 26300391)

LY2784544 results in decreased activity of protein:
- JAK2 (PMID 26300391)

Interactions in context:
- JAK2 gene mutant form affects the susceptibility to LY2784544 (PMID 26300391)

Effects on cell and tissue processes:
- JAK2 gene mutant form affects the reaction [LY2784544 affects regulation of cell cycle], in Cell Line, Tumor (PMID 26300391)
- LY2784544 affects regulation of cell cycle, in HL-60 Cells (PMID 26300391)
